glycogen-muscle
Metabolism Regulation Maps. Organism: Homo sapiens.

Interactions:
- ADRB2 [PLASMA MEMBRANE] + epinephrine [EXTRACELLULAR SPACE] => ADRB2:epinephrine [PLASMA MEMBRANE]
- Gbeta:Ggamma:Galphas:GDP [PLASMA MEMBRANE] + GTP [PLASMA MEMBRANE] => GTP:Galphas [PLASMA MEMBRANE] + GDP [PLASMA MEMBRANE] + Gbeta:Ggamma [PLASMA MEMBRANE] (catalysed by ADRB2:epinephrine [PLASMA MEMBRANE])
- ADCY [PLASMA MEMBRANE] + GTP:Galphas [PLASMA MEMBRANE] => ADCY:Galphas:GTP [PLASMA MEMBRANE]
- ATP [CYTOPLASM] => cAMP [CYTOPLASM] + PPi [CYTOPLASM] (catalysed by ADCY:Galphas:GTP [PLASMA MEMBRANE])
- 2xPKA-R:2xPKA-C [PLASMA MEMBRANE] + cAMP [CYTOPLASM] => 2xPKA-C:2xPKA-R:cAMP [PLASMA MEMBRANE]
- 2xPKA-C:2xPKA-R:cAMP [PLASMA MEMBRANE] => PKA-C [CYTOPLASM] + 2xPKA-R:cAMP [PLASMA MEMBRANE]
- PHKA1:PHKB:CaM:Ca2+:PHKG1 [CYTOPLASM] => PHKA1 {phosphorylated}:CaM:Ca2+:PHKB {phosphorylated}:PHKG1 [CYTOPLASM] (catalysed by PKA-C [CYTOPLASM])
- 2xPYGM [CYTOPLASM] => 2xPYGM {phosphorylated} [CYTOPLASM] (catalysed by PHKA1 {phosphorylated}:CaM:Ca2+:PHKB {phosphorylated}:PHKG1 [CYTOPLASM], PHKA1:PHKB:CaM:Ca2+:PHKG1 [CYTOPLASM])
- glycogen: glucose (N:n+1) [CYTOPLASM] + Pi [CYTOPLASM] => glycogen: glucose (N:n) [CYTOPLASM] + alpha-D-glucose-1P [CYTOPLASM] (catalysed by 2xPYGM {phosphorylated} [CYTOPLASM])
- 2xPYGM {phosphorylated} [CYTOPLASM] => 2xPYGM [CYTOPLASM] (catalysed by PPP1 [CYTOPLASM])
- UTP [CYTOPLASM] + alpha-D-glucose-1P [CYTOPLASM] => PPi [CYTOPLASM] + UDP-D-glucose [CYTOPLASM] (catalysed by UGP2 [CYTOPLASM])
- glycogen: glucose (N:n) [CYTOPLASM] + UDP-D-glucose [CYTOPLASM] => glycogen: glucose (N:n+1) [CYTOPLASM] + UDP [CYTOPLASM] (stimulated by alpha-D-glucose-6P [CYTOPLASM]; catalysed by GYS1 [CYTOPLASM])
- 2xINSR [PLASMA MEMBRANE] + INS [EXTRACELLULAR SPACE] => 2xINSR {phosphorylated}:INS [PLASMA MEMBRANE]
- 2xINSR {phosphorylated}:INS [PLASMA MEMBRANE] + IRS1 [CYTOPLASM] => IRS1 {phosphorylated}:2xINSR {phosphorylated}:INS [PLASMA MEMBRANE]
- IRS1 {phosphorylated}:2xINSR {phosphorylated}:INS [PLASMA MEMBRANE] => IRS1 {phosphorylated} [CYTOPLASM] + 2xINSR {phosphorylated}:INS [PLASMA MEMBRANE]
- PI3K [CYTOPLASM] + IRS1 {phosphorylated} [CYTOPLASM] => PI3K:IRS1 {phosphorylated} [CYTOPLASM]
- PI(4,5)P2 [PLASMA MEMBRANE] + ATP [PLASMA MEMBRANE] => PI(3,4,5)P3 [PLASMA MEMBRANE] + ADP [PLASMA MEMBRANE] (catalysed by PI3K:IRS1 {phosphorylated} [CYTOPLASM])
- PDPK1 [CYTOPLASM] + PI(3,4,5)P3 [PLASMA MEMBRANE] => PI(3,4,5)P3:PDPK1 [PLASMA MEMBRANE]
- AKT2 [CYTOPLASM] + PI(3,4,5)P3 [PLASMA MEMBRANE] => PI(3,4,5)P3:AKT2 [PLASMA MEMBRANE]
- PI(3,4,5)P3 [PLASMA MEMBRANE] => PI(4,5)P2 [PLASMA MEMBRANE] + Pi [PLASMA MEMBRANE] (catalysed by PTEN [PLASMA MEMBRANE])
- PI(3,4,5)P3 [PLASMA MEMBRANE] => PI(3,4)P2 [PLASMA MEMBRANE] + Pi [PLASMA MEMBRANE] (catalysed by SHIP2 [PLASMA MEMBRANE])
- PI(3,4,5)P3:AKT2 [PLASMA MEMBRANE] => PI(3,4,5)P3:AKT2 {phosphorylated} [PLASMA MEMBRANE] (catalysed by PI(3,4,5)P3:PDPK1 [PLASMA MEMBRANE])
- GSK3B [CYTOPLASM] => GSK3B {phosphorylated} [CYTOPLASM] (catalysed by PI(3,4,5)P3:AKT2 {phosphorylated} [PLASMA MEMBRANE])
- GYS1 [CYTOPLASM] => GYS1 {phosphorylated} [CYTOPLASM] (catalysed by GSK3B [CYTOPLASM])
- GYS1 {phosphorylated} [CYTOPLASM] => GYS1 [CYTOPLASM] (catalysed by PPP1 [CYTOPLASM])
- PHKA1:CaM:PHKB:PHKG1 [CYTOPLASM] + Ca2+ [CYTOPLASM] => PHKA1:PHKB:CaM:Ca2+:PHKG1 [CYTOPLASM]

Genes: PHKA1, CALM1, CALM2, CALM3, PHKB, PHKG1, PIK3CA, PIK3CB, PIK3R1, PIK3R2, PIK3R3, IRS1, INSR, INS, PDPK1, AKT2, ADRB2, GNB1, GNB2, GNB3, GNB4, GNG2, GNG3, GNG4, GNG5, GNG7, GNG8, GNG10, GNG11, GNG12, GNG13, GNAS, ADCY1, ADCY2, ADCY3, ADCY4, ADCY5, ADCY6, ADCY7, ADCY8, ADCY9, PRKAR1A, PRKAR1B, PRKAR2A, PRKAR2B, PRKACA, PRKACB, PRKACG, PYGM, GYS1, PPP1CA, PPP1CB, PPP1CC, UGP2, GSK3B, PTEN, INPPL1

Small molecules and drugs: Ca2+, PI(3,4,5)P3, epinephrine, GDP, GTP, cAMP, glycogen: glucose (N:n), glycogen: glucose (N:n+1), alpha-D-glucose-1P, UDP-D-glucose, UTP, PPi, ATP, alpha-D-glucose-6P, Pi, UDP, PI(4,5)P2, ADP, PI(3,4)P2